Pathway figure: The Hippo/YAP pathway is physiologically initiated via GPCRs
Paper: G Protein-Coupled Receptors in Cancer. Rachel Bar-Shavit, et al. Int J Mol Sci. 2016 Aug;17(8):1320. PMC5000717, S2
Possible Homo sapiens genes, matched automatically to the figure's text: MST1, LATS1, LATS2

Caption: The Hippo/YAP pathway is physiologically initiated via GPCRs. The Hippo pathway takes place following the phosphorylation of Ltats1/2 by Mst1/2 which leads to the phosphorylation of YAP and its anchoring localization in the cytoplasmic compartment. YAP is activated by inhibition of the Hippo pathway via the de-phosphorylation of YAP, resulting in YAP nuclear localization and its function as a co-transcription factor.
